Pathway figure: Comparative transcriptomic dynamics reveal molecular responses of susceptible and resistant Triticum aestivum genotypes to wheat stripe mosaic virus
Paper: Comparative transcriptomic dynamics reveal molecular responses of susceptible and resistant Triticum aestivum genotypes to wheat stripe mosaic virus. Samara Campos Nascimento, et al. Sci Rep. 2026;16(NA). PMC12909926, F5
Possible Homo sapiens genes, matched automatically to the figure's text: RHOH, AVEN, SYK, RPS2

Caption: KEGG schematic representation of the plant–pathogen interaction pathway (ko04626), highlighting key genes upregulated in Embrapa 16 under WhSMV infection, including PR1, WRKY33, RPM1, NBS-LRR, and CML1648
